RPS9: innate immunity interactions
Curated in InnateDB. Organism: Homo sapiens.

APP interacts with RPS9 (physical association). protein array, PMID 21832049
RPS9 interacts with STAT3 (physical association). coimmunoprecipitation, epithelial cell, embryonic kidney cell line, PMID 21988832; affinity chromatography technology, PMID 21988832
Ubiquitination reaction involving RPS9 and UBB (ubiquitination reaction). ubiquitinase assay, T cell, T-lymphocyte cell line, PMID 24816145